Pathway figure: Microarray expression profile and bioinformatic analysis of circular RNA in human esophageal carcinoma
Paper: A microarray expression profile and bioinformatic analysis of circular RNA in human esophageal carcinoma. Sina Cai, et al. J Gastrointest Oncol. 2022 Apr;13(2):510-526. PMC9086029, F6
Possible Homo sapiens genes, matched automatically to the figure's text: WARS2, DDX17, HMGXB4, BACE2, RRP7A, ZNF277, RBBP9, DNPEP, UGT2A1, TNIP1, WAS, C10orf67, CYP2A7, TSPAN2, RCAN2, TCF23, FNBP1, ABCC4, MAGEB4, ZNF460, SIRPA, DNAJB9, ARHGEF33, TRIB1, BTN3A3, TXNIP, RNF103-CHMP3, HNRNPA1L2, FBXL2, MYZAP, LHFPL2, CFL2, TSPAN1, FBXL16, ZNF610, HNRNPA1, AHCY, ARSK, ZER1, METTL15, TMEM184A, TRMT10B, AAR2, ATXN2L, EPPIN, COL1A1, YAF2, TMEM178B, HUWE1, ANP32B, LSM11, CCT4, ZBTB18, TRIM13, NWD1, INMT, ZNF275, CD226, NBPF10, B4GALT1, IBA57, AKAP8, ZNF429, PLIN3, PACS2, ARL11, OCIAD2, CDH8, CHRM2, PKDREJ, XRRA1, SREK1, GPR75, ZNF488, EXOC5, MTRNR2L1, SLC25A17, MAPK14, ANTXR2, FRMD6, VAT1, ALDH6A1, CMBL, ATP9A, VPS37A, CELF2, TMEM170A, CRY2, DOHH, EGLN3, SP9

Caption: KEGG pathway analysis of the hub circRNA’s (hsa_circRNA_401955) related with MREs. (A-E) KEGG pathway analysis of hsa-miR-1277-5p, hsa-miR-6504-5p, hsa-miR-3064-5p, hsa-miR-642a-5p, and has-miR-141-5p and their target genes predicted by TarBase, respectively. The primary pathway was cytoskeleton actin regulation in (A), spliceosome in (B) and (C), NOD-like receptor in (D), and mRNA surveillance in the (E) signaling pathway. P<0.05. KEGG, Kyoto Encyclopedia of Genes and Genomes; MREs, miRNA response elements.
